1-chloro-2,4-dinitrobenzene-glutathione conjugate
Rattus rattus, Comparative Toxicogenomics Database, MeSH C042630

Interactions in context:
- GSTA3 protein affects the metabolism of 1-chloro-2,4-dinitrobenzene-glutathione conjugate (PMID 11684093)
- GSTM1 protein affects the metabolism of 1-chloro-2,4-dinitrobenzene-glutathione conjugate (PMID 11684093)
- GSTM2 protein affects the metabolism of 1-chloro-2,4-dinitrobenzene-glutathione conjugate (PMID 11684093)
- GSTM3 protein affects the metabolism of 1-chloro-2,4-dinitrobenzene-glutathione conjugate (PMID 11684093)
- GSTM5 protein affects the metabolism of 1-chloro-2,4-dinitrobenzene-glutathione conjugate (PMID 11684093)
- GSTP1 protein affects the metabolism of 1-chloro-2,4-dinitrobenzene-glutathione conjugate (PMID 11684093)
